Organism: Homo sapiens

Regulation collected from pathway and interaction resources:
- AR (Androgen receptor) regulates transcription of [this gene product] [HTRIdb; PMID 20610535]
- EGR1 (Early growth response protein 1) regulates transcription of [this gene product] [HOCOMOCO, PAZAR, DoRothEA confidence C; PMID 20690147]
- Binding partners, no direction known: COL7A1 [BioGRID, DOMINO, HINT; PMID 27413011, 19269366]; SEC23A [DOMINO, HINT, HuRI; PMID 19269366, 27551091, 28442536]

Intercellular roles and location: cell adhesion, intracellular, peripheral, plasma membrane transmembrane, transmembrane

Target: MIA3
Identifier: Q5JRA6
Protein name: Transport and Golgi organization protein 1 homolog